Fatty acid biosynthesis in Streptococcus suis (strain 98HAH33)

Class: Lipid metabolism

Member: Beta-ketoacyl-[acyl-carrier-protein] synthase III, gene fabH (SSU98_1811), UniProt A4W3N0, EC 2.3.1.180
  malonyl-[ACP] + acetyl-CoA + H(+) = 3-oxobutanoyl-[ACP] + CO2 + CoA [RHEA:12080]
  Location: Cytoplasm
  Function: Catalyzes the condensation reaction of fatty acid synthesis by the addition to an acyl acceptor of two carbons from malonyl-ACP. Catalyzes the first condensation reaction which initiates fatty acid synthesis and may therefore play a role in governing the total rate of fatty acid production. Possesses both acetoacetyl-ACP synthase and acetyl transacylase activities. Its substrate specificity determines the biosynthesis of branched-chain and/or straight-chain of fatty acids.
  Evidence for the pathway: by sequence model
